4-(acetoxymethylnitrosamino)-1-(3-pyridyl)-1-butanone
Homo sapiens, Comparative Toxicogenomics Database, MeSH C081510

4-(acetoxymethylnitrosamino)-1-(3-pyridyl)-1-butanone results in decreased expression of protein:
- CCL2, CXCL8, IL6 (PMID 15762874)

Interactions in context:
- 4-(acetoxymethylnitrosamino)-1-(3-pyridyl)-1-butanone results in increased activity of and results in increased localization of FOXO3 protein (PMID 19380174)

Effects on cell and tissue processes:
- 4-(acetoxymethylnitrosamino)-1-(3-pyridyl)-1-butanone results in increased cellular response to DNA damage stimulus, in Liver, Cell Line (PMID 25075717, 25221795)
